# Tactile Amnesia
Organism: Homo sapiens
Source: DisGeNet, disease

Members (17):
- APP, AVP, CSF2, GNAI1, GNAI3, GRP, HRH3, IL1A, IL2, IL6, NGF, PDYN, POMC, PREP, SIGMAR1, TAC1, TRH